Ubr1 (MGI:MGI:1277977)
GO-CAM causal activity model. Organism: Mus musculus.

Annotated activities:
- Ubr1 acts causally upstream of or within ubiquitin-dependent protein catabolic process [mutant phenotype: PMID 11689692]
- Ubr1 has protein binding; input Ubr2 [physical interaction: PMID 11689692]
- Ubr1 has protein binding; input Ube2b [physical interaction: PMID 17462990]
- Ubr1 has protein binding; input Ube2a [physical interaction: PMID 17462990]
- Ubr1 has ubiquitin-protein transferase activity [genetic interaction: PMID 11689692]
Other statements:
- Ubr1 (part of proteasome complex) [genetic interaction: PMID 11689692]
- Ubr1 (part of ubiquitin ligase complex) [genetic interaction: PMID 11689692]